# Collagen type III trimer
Organism: Canis lupus familiaris
Complex Portal accession: CPX-4113
Also called: Type III collagen
Assembly: Homotrimer.

Occurs in most soft connective tissues. Bonded to type I collagen (CPX-3103) by covalent lysine-derived cross-links.

Properties: Triple-helices consisting of about 1000 amino acids per chain forming a coiled coil structure. Each polypeptide forms a left-handed helix in which every third residue, glycine, comes into the center of the superhelix. Propeptides (telopeptides) at both ends of the molecular precursor undergo highly complex fibrillogenesis.

Gene Ontology: extracellular matrix structural constituent (GO:0005201); collagen type III trimer (GO:0005586); collagen fibril organization (GO:0030199)

Components:
1. COL3A1 (UniProt A0A8I3P6Q4), 3 copies

Evidence: biological system reconstruction evidence based on orthology evidence used in manual assertion (ECO:0005544)
References: PMID 1916105, PMID 17876790